LPAR2, lysophosphatidic acid receptor 2 (Homo sapiens)

Lipid-related gene in the LIPID MAPS Proteome Database (LMP002766). Gene ID 9170. UniProt Q9HBW0.

Synonyms: EDG-4; EDG4; LPA-2; LPA2
Map Location: 19p12
Summary: This gene encodes a member of family I of the G protein-coupled receptors, as well as the EDG family of proteins. This protein functions as a lysophosphatidic acid (LPA) receptor and contributes to Ca2+ mobilization, a critical cellular response to LPA in cells, through association with Gi and Gq proteins. An alternative splice variant has been described but its full length sequence has not been determined. [provided by RefSeq, Jul 2008]
Function: Receptor for lysophosphatidic acid (LPA), a mediator of diverse cellular activities. Seems to be coupled to the G(i)/G(o), G(12)/G(13), and G(q) families of heteromeric G proteins. Plays a key role in phospholipase C-beta (PLC-beta) signaling pathway. Stimulates phospholipase C (PLC) activity in a manner that is independent of RALA activation. {ECO
Similarity: Belongs to the G-protein coupled receptor 1 family.
Subcellular Location: Cell surface . Cell membrane ; Multi-pass membrane protein . Note=Prior to LPA treatment found predominantly at the cell surface but in the presence of LPA colocalizes with RALA in the endocytic vesicles.
Subunit: Interacts with SLC9A3R2/NHERF2, MAGI3 and PLCB3. Interacts with RALA and ADRBK1. {ECO
Tissue Specificity: Expressed most abundantly in testes and peripheral blood leukocytes with less expression in pancreas, spleen, thymus and prostate. Little or no expression in heart, brain, placenta, lung, liver, skeletal muscle, kidney, ovary, small intestine, or colon.
KEGG pathways: PI3K-Akt signaling pathway; Rap1 signaling pathway
Reactome pathways: G alpha (i) signalling events; Lysosphingolipid and LPA receptors
GO function: G-protein coupled receptor activity (TAS); lipid binding (TAS); lysophosphatidic acid receptor activity (IEA)
GO process: activation of MAPK activity (IEA); activation of phospholipase C activity (TAS); G-protein coupled receptor signaling pathway (TAS); positive regulation of cytosolic calcium ion concentration (TAS); positive regulation of Rho protein signal transduction (IEA)
GO component: cell surface (IDA); integral component of plasma membrane (TAS); plasma membrane (TAS)
Domains: G protein-coupled receptor, rhodopsin-like; GPCR, rhodopsin-like, 7TM; Lysophosphatidic acid receptor; Lysophosphatidic acid receptor EDG-4